The Bilirubin Transporter (BRT) Family (TC 2.A.65)

Transporter Classification Database family. Class 2: Electrochemical Potential-driven Transporters; subclass 2.A: Porters (uniporters, symporters, antiporters). 1 transport systems.

2.A.65.1.1  The bilirubin transporter (bilitranslocase; BLT) of 340 aas and 3 or 4 TMSs. A structural model has been proposed (Roy Choudhury et al. 2015). Strangely, no homologues are present in the NCBI protein database as of September, 2019, even from another mammal. A possible distant homologue is a hypothetical protein AUH14_01145 of 333 aas and 1 - 3 TMSs, the Candidatus Rokubacteria bacterium 13_2_20CM_69_15_1] (ACCESSION # OLB08456). Structural analyses of TMSs in different micellar environments have been published (Szutkowski et al. 2019).
  Example: Bilitranslocase of Rattus norvegicus [Animals]
  Substrates: bilirubin
  Protein: O88750 - Bilitranslocase - Rattus norvegicus (Rat) - 3 TMS - Cell inner membrane / Single-pass membrane protein
  PMIDs: 9647754